Type: synthetic organic

Targets:
1. BCL2 apoptosis regulator [BCL2] (antagonist; pIC50 9.5; human)
2. Bcl-2-like 1 [BCL2L1] (antagonist; pIC50 9.0; human)

Ligand: AZD4320